beta-Lapachone
KEGG compound C10367

Properties:
  Formula: C15H14O3
  Exact mass: 242.0943
  Mol weight: 242.27

Cross-references:
  CAS: 4707-32-8
  PubChem: 12553
  ChEBI: 10429
  KNApSAcK: C00002836
  J-GLOBAL: J16.003B
